# PSMC6
Organism: Homo sapiens

Complexes listed under this subunit:
HT_DM_Cluster165: PSMC2, PSMC5, PSMC6 [Compleat; PMID 22036573]